Reaction catalysed:
- 4 Fe(II)-[cytochrome c] + O2 + 8 H(+)(in) = 4 Fe(III)-[cytochrome c] + 2 H2O + 4 H(+)(out)
Rhea reactions: 4 Fe(II)-[cytochrome c] + O2 + 8 H(+)(in) = 4 Fe(III)-[cytochrome c] + 2 H2O + 4 H(+)(out) (RHEA:11436)
Cofactors recorded on its proteins: Cu cation (505), heme (211), Cu(2+) (26), heme b (6), binuclear copper center (CuA) (4), heme c (3)
Pathways recorded on its proteins:
- Energy metabolism; oxidative phosphorylation (219)

Swiss-Prot proteins (756 in 435 organisms):
- Acanthamoeba castellanii (Amoeba): COX1/2 (Q37370), COX3 (Q37374)
- Acanthosepion pharaonis (Pharaoh cuttlefish) (Sepia pharaonis): COI (Q957T2)
- Acheta domesticus (House cricket): COII (P29870)
- Acomys ignitus (Fiery spiny mouse): MT-CO2 (Q38S50)
- Acomys wilsoni (Wilson's spiny mouse): MT-CO2 (P50672)
- Adalia bipunctata (Two-spotted ladybird beetle) (Coccinella bipunctata): COII (P29871)
- Aedes aegypti (Yellowfever mosquito) (Culex aegypti): mt:CoI (B0FWC7), COII (P50692), mt:CoIII (B0FWD1)
- Aegilops columnaris (Goatgrass) (Triticum columnare): COX1 (P68540), COX3 (Q36952)
- Aepyceros melampus (Impala): MT-CO3 (O47691)
- Agrobacterium tumefaciens (strain T37): fixN (P98055)
- Ailuropoda melanoleuca (Giant panda): MT-CO2 (Q2Y0B9)
- Ailurus fulgens (Himalayan red panda): MT-CO2 (Q3L6W7)
- Albinaria caerulea (Land snail): COI (P48887), COII (P48889), COIII (P48891)
- Albinaria turrita (Door snail) (Clausilia turrita): COI (Q09333), COII (Q09334)
- Alkalihalophilus pseudofirmus (strain ATCC BAA-2126 / JCM 17055 / OF4) (Bacillus pseudofirmus): ctaD (Q04440), ctaC (Q04441), ctaE (Q04442), ctaF (Q04452)
- Alligator mississippiensis (American alligator): MT-CO2 (O47870)
- Allomyces macrogynus: COX1 (P80440), COX3 (P80439)
- Alouatta palliata (Mantled howler monkey): MT-CO2 (P98024)
- Amia calva (Bowfin): mt-co1 (P29643), mt-co2 (P29655)
- Anas platyrhynchos (Mallard) (Anas boschas): MT-CO1 (P50656), MT-CO2 (P98019), MT-CO3 (P50657)
- Anisomys imitator (Uneven-toothed rat): MT-CO2 (Q38S38)
- Anopheles gambiae (African malaria mosquito): COI (P34838), COII (P34840), COIII (P34842)
- Anopheles quadrimaculatus (Common malaria mosquito): COI (P33504), COXII (P33505), COIII (P33508)
- Antidorcas marsupialis (Springbok): MT-CO3 (O47701)
- Antilocapra americana (Pronghorn): MT-CO2 (Q37369)
- Antilope cervicapra (Blackbuck): MT-CO3 (O47702)
- Aotus nigriceps (Black-headed night monkey): MT-CO2 (Q7IC90)
- Apis florea (Dwarf honeybee): COII (P50267)
- Apis koschevnikovi (Koschevnikov's honey bee): COII (P50268)
- Apis mellifera ligustica (Common honeybee) (Italian honeybee): COI (P20374), COII (P20375), COIII (P34843)
- Apodemus mystacinus (Broad-toothed field mouse): MT-CO2 (Q38S35)
- Apodemus semotus (Taiwan field mouse) (Formosan wood mouse): MT-CO2 (Q38S29)
- Apodemus sylvaticus (European woodmouse): MT-CO2 (P50673)
- Apteryx australis (Southern brown kiwi): MT-CO1 (O03515), MT-CO2 (O03889)
- Arabidopsis thaliana (Mouse-ear cress): COX1 (P60620), COX2 (P93285), COX3 (P92514)
- Arbacia lixula (Black urchin) (Echinus lixula): COIII (Q33752)
- Artemia franciscana (Brine shrimp) (Artemia sanfranciscana): COI (Q37705), COII (Q37706), COIII (Q36309)
- Artemia salina (Brine shrimp): COIII (Q33845)
- Arvicanthis somalicus (Neumann's grass rat) (Somali grass rat): MT-CO2 (Q38S26)
- Ascaris suum (Pig roundworm) (Ascaris lumbricoides): COI (P24881), COII (P24882), COIII (P24879)
- Aspergillus nidulans (Emericella nidulans): cox1 (P00402), cox2 (P13588), cox3 (P00421)
- Atelocynus microtis (Short-eared dog) (Dusicyon microtis): MT-CO2 (Q7J6G4)
- Atractosteus spatula (Alligator gar) (Lepisosteus spatula): mt-co1 (P29644), mt-co2 (P29656)
- Azorhizobium caulinodans (strain ATCC 43989 / DSM 5975 / JCM 20966 / LMG 6465 / NBRC 14845 / NCIMB 13405 / ORS 571): fixN (P98056)
- Bacillus sp. (strain PS3): ctaD (P16262), ctaC (Q03438), ctaE (Q03439), caaD (Q03440)
- Bacillus subtilis (strain 168): ctaD (P24010), ctaC (P24011), ctaE (P24012), ctaF (P24013)
- Badhamia polycephala (Many-headed slime mold) (Physarum polycephalum): COX1 (Q07434)
- Balaenoptera borealis (Sei whale) (Pollack whale): MT-CO1 (Q599A1), MT-CO2 (Q599A0)
- Balaenoptera musculus (Blue whale): MT-CO1 (P41293), MT-CO2 (P41294), MT-CO3 (P41295)
- Balaenoptera physalus (Fin whale) (Balaena physalus): MT-CO1 (P24983), MT-CO2 (P24986), MT-CO3 (P24989)
- Batomys granti (Luzon hairy-tailed rat) (Luzon forest rat): MT-CO2 (Q38S23)
- Berylmys bowersi (Bower's white-toothed rat): MT-CO2 (Q38S20)
- Beta vulgaris (Sugar beet): COX1 (P24794), COX2 (P98012)
- Bison bison (American bison) (Bos bison): MT-CO2 (Q37416)
- Bison bonasus (European bison): MT-CO2 (P68296)
- Blattella germanica (German cockroach) (Blatta germanica): COI (Q36724)
- Bos gaurus (Seladang) (Indian bison): MT-CO2 (P68295)
- Bos grunniens (Wild yak) (Bos mutus grunniens): MT-CO1 (Q5Y4Q8), MT-CO2 (P68554), MT-CO3 (Q5Y4Q4)
- Bos indicus (Zebu): MT-CO1 (Q6EMS9), MT-CO2 (P68553), MT-CO3 (Q576B8)
- Bos javanicus (Wild banteng): MT-CO2 (P68294)
- Bos taurus (Bovine): MT-CO1 (P00396), MT-CO2 (P68530), MT-CO3 (P00415)
- Boselaphus tragocamelus (Nilgai): MT-CO2 (Q37419)
- Brachyteles hypoxanthus (Northern muriqui) (Ateles hypoxanthus): MT-CO2 (Q9GCE7)
- Bradyrhizobium diazoefficiens (strain JCM 10833 / BCRC 13528 / IAM 13628 / NBRC 14792 / USDA 110): blr2715 (P98057), ctaD (P31833), coxM (P98053), coxN (P98000), fixN (Q03073)
- Branchiostoma floridae (Florida lancelet) (Amphioxus): COII (O47428), COIII (P69216)
- Branchiostoma lanceolatum (Common lancelet) (Amphioxus lanceolatum): COII (O79417), COIII (P69215)
- Brettanomyces anomalus (Yeast): COX2 (P43369)
- Brettanomyces bruxellensis (Dekkera bruxellensis): COX2 (P43374)
- Brettanomyces custersianus (Yeast): COX2 (P43370)
- Brettanomyces naardenensis (Yeast): COX2 (P43372)
- Bubalus depressicornis (Lowland anoa) (Anoa depressicornis): MT-CO2 (P50678)
- Buteo buteo (Eurasian buzzard): MT-CO1 (Q94WR7)
- Caenorhabditis briggsae: cox-2 (Q8HEC3)
- Caenorhabditis elegans: ctc-1 (P24893), ctc-2 (P24894), ctc-3 (P24891)
- Caenorhabditis remanei (Caenorhabditis vulgaris): cox-2 (Q8SEM9)
- Cairina moschata (Muscovy duck): MT-CO2 (P50666)
- Callimico goeldii (Goeldi's monkey) (Midas goeldii): MT-CO2 (P50661)
- Candida albicans (strain SC5314 / ATCC MYA-2876) (Yeast): COX1 (P0C8K9), COX2 (Q9B8D8), COX3A (Q9B1P9)
- Candida glabrata (strain ATCC 2001 / BCRC 20586 / JCM 3761 / NBRC 0622 / NRRL Y-65 / CBS 138) (Yeast) (Nakaseomyces glabratus): COX1 (Q85QA3), COX2 (P43373), COX3 (Q85Q96)
- Canis aureus (Golden jackal): MT-CO2 (O47669)
- Canis latrans (Coyote): MT-CO2 (P67781)
- Canis lupus (Gray wolf): MT-CO1 (Q1HKA1), MT-CO2 (P67782), MT-CO3 (Q1HK97)
- Canis lupus familiaris (Dog) (Canis familiaris): MT-CO1 (Q9ZZ64), MT-CO2 (P67780), MT-CO3 (Q9ZZ61)
- Canis mesomelas elongae (Eastern African black-backed jackal): MT-CO2 (O47671)
- Canis simensis (Ethiopian wolf) (Simenia simensis): MT-CO1 (Q33375), MT-CO2 (P98031)
- Capra hircus (Goat): MT-CO1 (Q36347), MT-CO2 (Q37430)
- Carassius auratus (Goldfish): mt-co1 (O78681), mt-co2 (O78682), mt-co3 (Q96133)
- Carlito syrichta (Philippine tarsier) (Tarsius syrichta): MT-CO2 (P98046)
- Casuarius bennetti (Dwarf cassowary): MT-CO1 (O03521), MT-CO2 (O03890)
- Cavia aperea (Brazilian guinea pig): MT-CO2 (P50683)
- Cephalopachus bancanus (Western tarsier) (Tarsius bancanus): MT-CO2 (P98043)
- Cephalophorus natalensis (Natal red duiker) (Cephalophus natalensis): MT-CO3 (O47693)
- Ceratotherium simum (White rhinoceros) (Square-lipped rhinoceros): MT-CO1 (O03198), MT-CO2 (O03851), MT-CO3 (O03201)
- Cercocebus galeritus (Tana river mangabey): MT-CO2 (P98020)
- Cerdocyon thous (Crab-eating fox) (Dusicyon thous): MT-CO2 (O47672)
- Cereibacter sphaeroides (Rhodobacter sphaeroides): ctaD (P33517), ctaC (Q03736)
- Cheirogaleus medius (Fat-tailed dwarf lemur): MT-CO2 (P98027)
- Chlamydomonas reinhardtii (Chlamydomonas smithii): COX1 (P08681)
- Chlorocebus aethiops (Green monkey) (Cercopithecus aethiops): MT-CO2 (P26455)
- Chondrus crispus (Carrageen Irish moss) (Polymorpha crispa): COX1 (P48866), COX2 (P48869), COX3 (P48872)
- Choristoneura fumiferana (Spruce budworm moth) (Archips fumiferana): COI (P50669), COII (P84288)
- Choristoneura occidentalis (Western spruce budworm): COI (P67793), COII (P84289)
- Choristoneura occidentalis biennis (Two-year-cycle budworm moth) (Choristoneura biennis): COI (P50668), COII (P98025)
- Choristoneura pinus (Jack pine budworm) (Archips pinus): COI (P67794), COII (P84290)
- Choristoneura rosaceana (Oblique banded leafroller): COI (P50671), COII (P98030)
- Chrysocyon brachyurus (Maned wolf): MT-CO2 (O47670)
- Chrysomela knabi (Leaf beetle): COI (Q9B229)
- Colobus polykomos (Western black-and-white colobus monkey): MT-CO1 (O99041)
- Conilurus penicillatus (Brush-tailed rabbit-rat) (Hapalotis hemileucura): MT-CO2 (Q38S17)
- Corynebacterium diphtheriae (strain ATCC 700971 / NCTC 13129 / Biotype gravis): ctaD (Q6NFM3), ctaC (Q6NG98), ctaE (Q6NGA0), ctaF (Q6NG99)
- Corynebacterium efficiens (strain DSM 44549 / YS-314 / AJ 12310 / JCM 11189 / NBRC 100395): ctaD (Q8FMT1), ctaC (Q8FNQ7), ctaE (Q8FNQ9), ctaF (Q8FNQ8)
- Corynebacterium glutamicum (strain ATCC 13032 / DSM 20300 / JCM 1318 / BCRC 11384 / CCUG 27702 / LMG 3730 / NBRC 12168 / NCIMB 10025 / NRRL B-2784 / 534): ctaD (Q79VD7), ctaC (Q8NNK2), ctaE (Q9AEL8), ctaF (Q8NNK3)
- Coturnix japonica (Japanese quail) (Coturnix coturnix japonica): MT-CO1 (P24984), MT-CO2 (P50684), MT-CO3 (Q8SEW8)
- Cratogeomys bursarius (Plains pocket gopher) (Pappogeomys bursarius): MT-CO2 (P50685)
- Cratogeomys castanops (Yellow-faced pocket gopher) (Pappogeomys castanops): MT-CO2 (P50662)
- Cratogeomys fumosus (Smoky pocket gopher) (Pappogeomys fumosus): MT-CO1 (Q6EGJ1)
- Ctenocephalides felis (Cat flea): COII (P29872)
- Culex quinquefasciatus (Southern house mosquito) (Culex pungens): COII (P50693)
- Cuon alpinus (Dhole): MT-CO2 (O47668)
- Cyanidium caldarium (Red alga): COX1 (P48867), COX2 (P48870), COX3 (P48873)
- Cyprinus carpio (Common carp): mt-co1 (P24985), mt-co2 (P24987), mt-co3 (P15952)
- Dacnomys millardi (Millard's rat) (Large-toothed rat): MT-CO2 (Q38S14)
- Damaliscus lunatus (Tsessebe) (Topi): MT-CO3 (O47694)
- Damaliscus pygargus phillipsi (Blesbok) (Damaliscus dorcas phillipsi): MT-CO2 (P50679)
- Danio rerio (Zebrafish) (Brachydanio rerio): mt-co1 (Q9MIY8), mt-co2 (Q9MIY7), mt-co3 (Q9MIY4)
- Dasypus novemcinctus (Nine-banded armadillo): MT-CO1 (O21327), MT-CO2 (P50687), MT-CO3 (O21331)
- Daubentonia madagascariensis (Aye-aye) (Sciurus madagascariensis): MT-CO2 (P98032)
- Daucus carota (Wild carrot): COX2 (P27168)
- Debaryomyces hansenii (strain ATCC 36239 / CBS 767 / BCRC 21394 / JCM 1990 / NBRC 0083 / IGC 2968) (Yeast) (Torulaspora hansenii): COX1 (A9RAH5), COX2 (A9RAG1), COX3 (A9RAG9)
- Desmodillus auricularis (Cape short-eared gerbil): MT-CO2 (Q38S65)
- Dictyostelium citrinum (Slime mold): cox1/2 (Q2LCQ6), cox3 (Q2LCP9)
- Dictyostelium discoideum (Social amoeba): cox1/2 (O21042), cox3 (O21049), cxdA (P30815), cxgE (P20609), cxgS (P20610)
- Didelphis virginiana (North American opossum) (Didelphis marsupialis virginiana): MT-CO1 (P41310), MT-CO2 (P41311), MT-CO3 (P41312)
- Doryteuthis pealeii (Longfin inshore squid) (Loligo pealeii): COI (Q8WEW4)
- Dromaius novaehollandiae (Emu): MT-CO1 (O03524), MT-CO2 (O03891)
- Drosophila affinis (Fruit fly): mt:CoII (Q85TA0)
- Drosophila algonquin (Fruit fly): mt:CoII (P84201)
- Drosophila ambigua (Fruit fly): mt:CoII (P29856)
- Drosophila athabasca (Fruit fly): mt:CoII (P84202)
- Drosophila azteca (Fruit fly): mt:CoII (P84287)
- Drosophila bifasciata (Fruit fly): mt:CoII (P29859)
- Drosophila lowei (Fruit fly): mt:CoII (P29860)
- Drosophila mauritiana (Fruit fly): mt:CoI (Q34345)
- Drosophila melanogaster (Fruit fly): mt:CoI (P00399), mt:CoII (P00408), mt:CoIII (P00417)
- Drosophila miranda (Fruit fly): mt:CoII (P67797)
- Drosophila narragansett (Fruit fly): mt:CoII (P67795)
- Drosophila persimilis (Fruit fly): mt:CoII (P67798)
- Drosophila pseudoobscura pseudoobscura (Fruit fly): mt:CoII (P67799)
- Drosophila sechellia (Fruit fly): mt:CoI (Q34391)
- Drosophila simulans (Fruit fly): mt:CoI (Q34388), mt:CoII (P50253), mt:CoIII (P50271)
- Drosophila subobscura (Fruit fly): mt:CoII (P29865)
- Drosophila tolteca (Fruit fly): mt:CoII (P67796)
- Drosophila yakuba (Fruit fly): mt:CoI (P00400), mt:CoII (P00409), mt:CoIII (P00418)
- Dugong dugon (Dugong) (Trichechus dugon): MT-CO1 (Q8W9N4), MT-CO2 (Q8W9N3), MT-CO3 (Q8W9N0)
- Eeniella nana (Yeast) (Brettanomyces nanus): COX2 (P43375)
- Elephas maximus (Indian elephant): MT-CO1 (Q2I3H2), MT-CO2 (Q2I3H1), MT-CO3 (Q2I3G8)
- Enteroctopus dofleini (North Pacific giant octopus) (Octopus dofleini): COIII (Q35242)
- Ephedra major (Joint-fir) (Ephedra nebrodensis): COX1 (Q33439)
- Equus asinus (Donkey) (Equus africanus asinus): MT-CO1 (P92477), MT-CO2 (P92478), MT-CO3 (P92481)
- Equus caballus (Horse): MT-CO1 (P48659), MT-CO2 (P48660), MT-CO3 (P48661)
- Eremothecium gossypii (strain ATCC 10895 / CBS 109.51 / FGSC 9923 / NRRL Y-1056) (Yeast) (Ashbya gossypii): COX1 (P62514), COX2 (Q7YFV7), COX3 (Q75G34)
- Eudorcas rufifrons (Red-fronted gazelle) (Gazella rufifrons): MT-CO3 (O47705)
- Eudorcas thomsonii (Thomson's gazelle) (Gazella thomsonii): MT-CO3 (O47706)
- Eulemur macaco (Black lemur) (Petterus macaco): MT-CO2 (P98033)
- Exeristes roborator (Parasitoid wasp): COII (P29873)
- Felis catus (Cat) (Felis silvestris catus): MT-CO1 (P48888), MT-CO2 (P48890), MT-CO3 (P48892)
- Formosania lacustris (Oriental stream loach) (Crossostoma lacustre): mt-co1 (P34188), mt-co2 (P34189), mt-co3 (P34198)
- Gadus morhua (Atlantic cod): mt-co1 (Q36775), mt-co2 (Q37741), mt-co3 (P55777)
- Galago senegalensis (Northern lesser bushbaby) (Senegal bushbaby): MT-CO2 (P50688)
- Galeopterus variegatus (Malayan flying lemur) (Cynocephalus variegatus): MT-CO2 (P50686)
- Galleria mellonella (Greater wax moth): COII (P29874)
- Gallus gallus (Chicken): MT-CO1 (P18943), MT-CO2 (P18944), MT-CO3 (P18945)
- Gazella bennettii (Chinkara) (Indian gazelle): MT-CO3 (P68531)
- Gazella cuvieri (Cuvier's gazelle) (Edmi gazelle): MT-CO3 (O47708)
- Gazella dorcas (Dorcas gazelle): MT-CO3 (P68299)
- Gazella gazella (Mountain gazelle) (Antilope gazella): MT-CO3 (P68532)
- Gazella leptoceros (Sand gazelle): MT-CO3 (O47709)
- Gazella saudiya (Saudi gazelle): MT-CO3 (O47710)
- Gazella spekei (Speke's gazelle): MT-CO2 (P50680), MT-CO3 (P68300)
- Gazella subgutturosa (Goitred gazelle): MT-CO3 (O48316)
- Geomys breviceps (Baird's pocket gopher): MT-CO1 (Q6EGH9)
- Geomys texensis (Llano pocket gopher): MT-CO1 (Q6EGH8)
- Geophagus steindachneri (Red hump earth eater): mt-co1 (P29645), mt-co2 (P29657)
- Georychus capensis (Cape mole rat) (Mus capensis): MT-CO2 (P50689)
- Gerbilliscus robustus (Fringe-tailed gerbil) (Tatera robusta): MT-CO2 (Q38S56)
- Gerbillurus vallinus (Brush-tailed hairy-footed gerbil): MT-CO2 (Q37476)
- Gerbillus gerbillus (Lesser Egyptian gerbil): MT-CO2 (Q38S62)
- Glycine max (Soybean) (Glycine hispida): COX1 (P07506), COX2 (P05491), COX3 (P14853), COX2 (Q02226)
- Gomphosus varius (Bird wrasse) (Gomphosus tricolor): mt-co1 (P29646), mt-co2 (P29658)
- Gorilla beringei (Eastern gorilla) (Gorilla gorilla beringei): MT-CO2 (Q37472)
- Gorilla gorilla gorilla (Western lowland gorilla): MT-CO2 (P26456), MT-CO3 (Q9T9Y6)
- Halichoerus grypus (Gray seal) (Phoca grypus): MT-CO1 (P38595), MT-CO2 (P38596), MT-CO3 (P38597)
- Halobacterium salinarum (strain ATCC 700922 / JCM 11081 / NRC-1) (Halobacterium halobium): coxA2 (P33518)
- Hapalemur griseus (Gray gentle lemur) (Eastern lesser bamboo lemur): MT-CO2 (P98034)
- Hapalochlaena maculosa (Southern blue-ringed octopus) (Octopus maculosus): COI (Q9ZZ08)
- Helianthus annuus (Common sunflower): COX3 (P32808)
- Heterogeomys cherriei (Cherrie's pocket gopher) (Orthogeomys cherriei): MT-CO1 (Q6EGI5)
- Heterogeomys hispidus (Hispid pocket gopher) (Orthogeomys hispidus): MT-CO1 (Q6EGI3)
- Heterogeomys underwoodi (Underwood's pocket gopher) (Orthogeomys underwoodi): MT-CO1 (Q6EGI4)
- Heterololigo bleekeri (Spear squid) (Loligo bleekeri): COIII (O47475)
- Hippopotamus amphibius (Hippopotamus): MT-CO1 (Q9ZZY9), MT-CO2 (Q9ZZY8), MT-CO3 (Q9ZZY5)
- Homo sapiens (Human): MT-CO1 (P00395), MT-CO2 (P00403), MT-CO3 (P00414)
- Hybomys univittatus (Peters's striped mouse) (Mus univittatus): MT-CO2 (Q38S11)
- Hylobates lar (Lar gibbon) (White-handed gibbon): MT-CO1 (Q7GEN7), MT-CO2 (Q96127), MT-CO3 (Q95707)
- Hylomyscus parvus (Little wood mouse): MT-CO2 (Q38S08)
- Kluyveromyces lactis (strain ATCC 8585 / CBS 2359 / DSM 70799 / NBRC 1267 / NRRL Y-1140 / WM37) (Yeast) (Candida sphaerica): COX1 (P20386), COX2 (P20387), COX3 (Q9XLW9)
- Lachancea kluyveri (strain ATCC 58438 / CBS 3082 / BCRC 21498 / NBRC 1685 / JCM 7257 / NCYC 543 / NRRL Y-12651) (Yeast) (Saccharomyces kluyveri): COX2 (Q9XLW8), COX3 (Q9XLX0)
- Lachancea thermotolerans (strain ATCC 56472 / CBS 6340 / NRRL Y-8284) (Yeast) (Kluyveromyces thermotolerans): COX2 (P43376)
- Lagothrix lagotricha (Brown woolly monkey) (Humboldt's woolly monkey): MT-CO2 (P98036)
- Lasius sp: COII (P29875)
- Latimeria chalumnae (Coelacanth): MT-CO1 (O03167), MT-CO2 (O03848), MT-CO3 (O03170)
- Leggadina forresti (Forrest's mouse) (Pseudomys forresti): MT-CO2 (Q38S05)
- Leishmania tarentolae (Sauroleishmania tarentolae): COI (P14544), P14545, P14546
- Lemniscomys barbarus (Barbary striped grass mouse): MT-CO2 (Q38S02)
- Lemur catta (Ring-tailed lemur): MT-CO1 (Q8LX30), MT-CO2 (P98035), MT-CO3 (Q8LX26)
- Leopoldamys sabanus (Long-tailed giant rat): MT-CO2 (Q38S00)
- Lepisosteus oculatus (Spotted gar): mt-co1 (P29647), mt-co2 (P29659)
- Litocranius walleri (Gerenuk): MT-CO3 (O47700)
- Locusta migratoria (Migratory locust): COI (Q36421), COII (P14573), COIII (P14574)
- Lodderomyces parapsilosis (Yeast) (Candida parapsilosis): COX3 (Q34214)
- Loligo forbesii (Veined squid): COI (Q9TGE6)
- Lophuromys flavopunctatus (Yellow-spotted brush-furred rat): MT-CO2 (Q38S47)
- Loxodonta africana (African elephant): MT-CO1 (Q9TA27), MT-CO2 (Q9TA26), MT-CO3 (Q2I3F5)
- Lumbricus terrestris (Common earthworm): COI (Q34941), COII (Q37545), COIII (Q34943)
- Lupulella adusta (Side-striped jackal) (Canis adustus): MT-CO2 (O47667)
- Lycalopex culpaeus (Culpeo fox) (Pseudalopex culpaeus): MT-CO2 (O47676)
- Lycalopex griseus (Argentine gray fox) (Pseudalopex griseus): MT-CO2 (O48267)
- Lycalopex gymnocercus (Pampas fox) (Pseudalopex gymnocercus): MT-CO2 (O47677)
- Lycalopex sechurae (Sechuran desert fox) (Pseudalopex sechurae): MT-CO2 (O47678)
- Lycalopex vetulus (Hoary fox) (Pseudalopex vetulus): MT-CO2 (Q7J6G2)
- Lycaon pictus (African wild dog) (Cape hunting dog): MT-CO2 (O47674)
- Lycodon semicarinatus (Ryukyu odd-tooth snake) (Eumesodon semicarinatus): MT-CO1 (O79548), MT-CO2 (O79549), MT-CO3 (O79552)
- Macaca fascicularis (Crab-eating macaque) (Cynomolgus monkey): MT-CO2 (P11948)
- Macaca mulatta (Rhesus macaque): MT-CO2 (P98038)
- Macrotus californicus (Californian leaf-nosed bat): MT-CO2 (Q37548)
- Madoqua guentheri (Guenther's dik-dik): MT-CO3 (O47699)
- Malacomys longipes (Big-eared swamp rat): MT-CO2 (Q38RZ7)
- Malacothrix typica (Long-eared mouse) (Gerbil mouse): MT-CO2 (Q37547)
- Mammuthus primigenius (Siberian woolly mammoth): MT-CO1 (Q38PS0), MT-CO2 (Q38PR9), MT-CO3 (Q38PR6)
- Mandrillus leucophaeus (Drill) (Papio leucophaeus): MT-CO2 (P98037)
- Marchantia polymorpha (Common liverwort) (Marchantia aquatica): COX1 (P26856), COX2 (P26857), COX3 (P26858)
- Maudiozyma exigua (Yeast) (Kazachstania exigua): COX2 (P43377)
- Maxomys bartelsii (Bartels's Javan maxomys) (Bartels's spiny rat): MT-CO2 (Q38RZ2)
- Maxomys surifer (Indomalayan maxomys) (Red spiny rat): MT-CO2 (Q38RY9)
- Megalops atlanticus (Tarpon) (Clupea gigantea): mt-co1 (P29648), mt-co2 (P29660)
- Meriones shawi (Shaw's jird): MT-CO2 (Q38S59)
- Metridium senile (Brown sea anemone) (Frilled sea anemone): COI (Q35101), COII (O47496), COIII (O47491)
- Micaelamys namaquensis (Namaqua rock rat) (Aethomys namaquensis): MT-CO2 (Q38S41)
- Microcebus tavaratra (Northern rufous mouse lemur): MT-CO2 (Q7IKU8)
- Microtus pennsylvanicus (Meadow vole): MT-CO2 (P24988)
- Mus musculus (Mouse): Mtco1 (P00397), Mt-co2 (P00405), mt-Co3 (P00416)
- Mycobacterium bovis (strain ATCC BAA-935 / AF2122/97): ctaD (P63853), ctaC (P63855), ctaE (P63857), ctaF (P64948)
- Mycobacterium leprae (strain TN): ctaD (Q9CBQ5), ctaC (Q9CCF1), ctaE (O69582), ctaF (Q9CCF0)
- Mycobacterium tuberculosis (strain ATCC 25618 / H37Rv): ctaD (P9WP71), ctaC (P9WP69), ctaE (P9WP67), ctaF (P9WP45)
- Mycobacterium tuberculosis (strain CDC 1551 / Oshkosh): ctaD (P9WP70), ctaC (P9WP68), ctaE (P9WP66), ctaF (P9WP44)
- Mycolicibacterium paratuberculosis (strain ATCC BAA-968 / K-10) (Mycobacterium paratuberculosis): ctaD (Q73VC3), ctaC (Q73YL5), ctaE (Q73YM3), ctaF (Q73YL6)
- Mycosarcoma maydis (Corn smut fungus) (Ustilago maydis): COX1 (Q0H8Y4), COX2 (Q0H8Y7), COX3 (Q0H8X4)
- Mytilus edulis (Blue mussel): COI (P41774), COII (Q00227), COIII (P41775)
- Myxine glutinosa (Atlantic hagfish): MT-CO1 (O21079), MT-CO2 (Q9G2X2), MT-CO3 (O63915)
- Nanger dama (Dama gazelle) (Gazella dama): MT-CO3 (O48374)
- Nanger granti (Grant's gazelle) (Gazella granti): MT-CO3 (P68088)
- Nanger soemmerringii (Soemmerring's gazelle) (Gazella soemmerringii): MT-CO3 (P68089)
- Neotamias bulleri (Buller's chipmunk) (Tamias bulleri): MT-CO2 (Q7IZ16)
- Neotamias cinereicollis (Gray-collared chipmunk) (Tamias cinereicollis): MT-CO2 (Q7IZ14)
- Neotragus moschatus (Suni): MT-CO3 (O47698)
- Neurospora crassa (strain ATCC 24698 / 74-OR23-1A / CBS 708.71 / DSM 1257 / FGSC 987): cox-1 (P03945), cox-2 (P00411), cox-3 (P00422)
- Niviventer culturatus (Oldfield white-bellied rat): MT-CO2 (Q38RY6)
- Nocardia farcinica (strain IFM 10152): ctaD1 (Q5YRP8), ctaD2 (Q5Z0K2), ctaC (Q5YZ37), ctaE (Q5YZ19), ctaF (Q5YZ36)
- Nothoprocta perdicaria (Chilean tinamou) (Crypturus perdicarius): MT-CO1 (O03539), MT-CO2 (O03892)
- Nyctereutes procyonoides (Raccoon dog) (Canis procyonoides): MT-CO2 (O47675)
- Nycticebus coucang (Malaysian slow loris) (Tardigradus coucang): MT-CO2 (P98039)
- Octopus vulgaris (Common octopus): COI (Q9G6J1)
- Oenomys hypoxanthus (Rufous-nosed rat): MT-CO2 (Q38RY0)
- Oenothera berteroana (Bertero's evening primrose): COX1 (P08743), COX2 (P05490), COX3 (P08745)
- Oncopeltus fasciatus (Large milkweed bug): COII (P29876)
- Oncorhynchus clarkii (Cutthroat trout) (Salmo clarkii): mt-co3 (P20684)
- Oncorhynchus masou (Cherry salmon) (Masu salmon): mt-co3 (P69217)
- Oncorhynchus mykiss (Rainbow trout) (Salmo gairdneri): mt-co1 (P48170), mt-co2 (P48171), mt-co3 (P48172)
- Oncorhynchus nerka (Sockeye salmon) (Salmo nerka): mt-co3 (P69218)
- Ornithorhynchus anatinus (Duckbill platypus): MT-CO1 (Q36452), MT-CO2 (Q37718), MT-CO3 (Q36455)
- Orthogeomys grandis (Giant pocket gopher): MT-CO1 (Q6EGI2)
- Oryctolagus cuniculus (Rabbit): MT-CO1 (O79429), MT-CO2 (P98049), MT-CO3 (O79433)
- Oryza sativa subsp. indica (Rice): COX3 (P14852)
- Oryza sativa subsp. japonica (Rice): COX1 (P14578), COX2 (P04373)
- Osphranter robustus (Wallaroo) (Macropus robustus): MT-CO1 (P92661), MT-CO2 (P92662), MT-CO3 (P92665)
- Ostrinia nubilalis (European corn borer) (Pyralis nubilalis): COI (Q9B840)
- Ourebia ourebi (Oribi): MT-CO3 (O47695)
- Ovis aries (Sheep): MT-CO1 (O78749), MT-CO2 (O78750), MT-CO3 (O21619)
- Pan paniscus (Pygmy chimpanzee) (Bonobo): MT-CO1 (Q9T9X0), MT-CO2 (P26457), MT-CO3 (Q9T9W8)
- Pan troglodytes (Chimpanzee): MT-CO1 (Q9T9W1), MT-CO2 (P50690), MT-CO3 (Q9T9V9)
- Pantodon buchholzi (Freshwater butterflyfish): mt-co1 (P29649)
- Papio anubis (Olive baboon): MT-CO2 (P68297)
- Papio hamadryas (Hamadryas baboon): MT-CO1 (Q9ZXY2), MT-CO2 (P68298), MT-CO3 (Q9ZXX8)
- Pappogeomys bulleri (Buller's pocket gopher): MT-CO1 (Q6EGI0)
- Paracentrotus lividus (Common sea urchin): COI (P12700), COII (P12701), COIII (P12702)
- Paracoccus denitrificans: ctaDI (P08305), ctaDII (P98002), ctaC (P08306), ctaE (P06030), ctaH (P77921)
- Paracoccus versutus (Thiobacillus versutus): ctaD (Q00502)
- Paramecium primaurelia: COII (P08748)
- Paramecium tetraurelia: COI (P05489), COII (P08749)
- Patiria pectinifera (Starfish) (Asterina pectinifera): COI (Q33820), COII (Q37411), COIII (Q33824)
- Pecten maximus (King scallop) (Pilgrim's clam): COI (Q96000)
- Pelea capreolus (Grey rhebok) (Antilopa capreolus): MT-CO3 (O47692)
- Pelomedusa subrufa (African side-necked turtle): MT-CO1 (O79672), MT-CO2 (O79673), MT-CO3 (O79676)
- Periplaneta americana (American cockroach) (Blatta americana): COII (P29877)
- Perognathus flavus (Silky pocket mouse): MT-CO2 (Q37595)
- Petromyzon marinus (Sea lamprey): MT-CO1 (Q35536), MT-CO2 (Q37604), MT-CO3 (Q35539)
- Phoca vitulina (Harbor seal): MT-CO1 (Q00527), MT-CO2 (Q00528), MT-CO3 (Q00529)
- Phyllostomus hastatus (Greater spear-nosed bat): MT-CO2 (Q37596)
- Phytophthora megasperma (Potato pink rot fungus): COX1 (Q02211), COX2 (Q02212)
- Pisaster ochraceus (Ochre sea star) (Asterias ochracea): COI (P25001), COII (P25002), COIII (P25003)
- Pisum sativum (Garden pea) (Lathyrus oleraceus): COX1 (P12786), COX2 (P08744)
- Planctoteuthis danae (Oceanic squid) (Valbyteuthis danae): COI (Q9TGD8)
- Plasmodium berghei: COI (O99252)
- Plasmodium chabaudi: COI (O99255)
- Plasmodium falciparum: MT-CO1 (Q02766)
- Plasmodium vivax: COIII (Q36675)
- Pneumocystis carinii: P29163
- Podospora anserina (strain S / ATCC MYA-4624 / DSM 980 / FGSC 10383) (Pleurage anserina): COI (P20681), COII (P20682), COIII (Q02654)
- Polyodon spathula (North American paddlefish) (Squalus spathula): mt-co1 (P29650)
- Polypterus ornatipinnis (Ornate bichir): mt-co1 (Q95911), mt-co2 (Q96183), mt-co3 (Q95914)
- Polypterus sp. (Bichir): mt-co1 (P29651), mt-co2 (P29661)
- Pomoxis nigromaculatus (Black crappie) (Cantharus nigromaculatus): mt-co1 (P29652)
- Pongo abelii (Sumatran orangutan) (Pongo pygmaeus abelii): MT-CO1 (P92692), MT-CO2 (P92693), MT-CO3 (P92696)
- Pongo pygmaeus (Bornean orangutan): MT-CO2 (Q37605), MT-CO3 (Q9T9X6)
- Praomys jacksoni (African forest rat) (Jackson's soft-furred mouse): MT-CO2 (Q38RX1)
- Praomys taitae (Taita hill rat): MT-CO2 (Q38RW8)
- Praomys tullbergi (Tullberg's soft-furred rat): MT-CO2 (Q38RW5)
- Propithecus tattersalli (Golden-crowned Sifaka) (Tattersall's sifaka): MT-CO2 (P98042)
- Prototheca wickerhamii: COX1 (Q05143), COX3 (Q37620)
- Pylaiella littoralis (Seaweed) (Conferva littoralis): COX3 (Q37600)
- Pyricularia grisea (Crabgrass-specific blast fungus) (Magnaporthe grisea): COX3 (Q95840)
- Raphanus sativus (Radish) (Raphanus raphanistrum var. sativus): COX1 (P60621)
- Raphicerus campestris (Steenbok): MT-CO3 (O47696)
- Raphicerus melanotis (Cape grysbok): MT-CO3 (O47697)
- Rattus norvegicus (Rat): Mt-co1 (P05503), Mt-co2 (P00406), Mt-co3 (P05505)
- Rhabdomys pumilio (Four-striped grass mouse): MT-CO2 (Q38RV6)
- Rhea americana (Greater rhea) (Common rhea): MT-CO1 (O03546), MT-CO2 (O03893)
- Rhinoceros unicornis (Greater Indian rhinoceros): MT-CO1 (Q96062), MT-CO2 (Q96190), MT-CO3 (Q96065)
- Rhinolophus darlingi (Darling's horseshoe bat): MT-CO2 (Q37643)
- Rhipicephalus sanguineus (Brown dog tick) (Ixodes sanguineus): COI (O99818), COII (O99819), COIII (O99822)
- Rhizobium leguminosarum: ctaD (Q08855)
- Rhizobium meliloti (strain 1021) (Ensifer meliloti) (Sinorhizobium meliloti): fixN (Q05572)
- Rhizopus stolonifer (Rhizopus nigricans): COX3 (P80441)
- Rhodobacter capsulatus (Rhodopseudomonas capsulata): ctaD (P98059)
- Rhynchomys isarogensis (Isarog shrew rat): MT-CO2 (Q38RV3)
- Rickettsia bellii (strain RML369-C): ctaD (Q1RI42), ctaC (Q1RI44), ctaE (Q1RHH9)
- Rickettsia conorii (strain ATCC VR-613 / Malish 7): ctaD (Q92I67), ctaC (Q92I65), ctaE (Q92J29)
- Rickettsia felis (strain ATCC VR-1525 / URRWXCal2) (Rickettsia azadi): ctaD (Q4ULU5), ctaC (Q4ULU3), ctaE (Q4UKK0)
- Rickettsia prowazekii (strain Madrid E): ctaD (O54069), ctaC (Q9ZDC6), ctaE (Q9ZDX3)
- Rousettus leschenaultii (Leschenault's rousette) (Pteropus leschenaultii): MT-CO2 (Q37649)
- Rusa unicolor (Sambar) (Cervus unicolor): MT-CO2 (Q37440)
- Saccharomyces cerevisiae (strain ATCC 204508 / S288c) (Baker's yeast): COX1 (P00401), COX2 (P00410), COX3 (P00420)
- Saccharomyces paradoxus (Yeast) (Saccharomyces douglasii): COXI (P98001)
- Salmo salar (Atlantic salmon): mt-co1 (Q9ZZM6), mt-co2 (Q37677), mt-co3 (Q36860)
- Salmo trutta (Brown trout): mt-co1 (P29653)
- Scaphirhynchus platorynchus (Shovelnose sturgeon) (Acipenser platorynchus): mt-co1 (P29654), mt-co2 (P29662)
- Schistocerca gregaria (Desert locust) (Gryllus gregarius): COII (P29878)
- Schizophyllum commune (Split gill fungus): COIII (P14058)
- Schizosaccharomyces pombe (strain 972 / ATCC 24843) (Fission yeast): cox1 (P07657), cox2 (P21534), cox3 (P14575)
- Sciurus carolinensis (Eastern gray squirrel): MT-CO2 (P50691)
- Scyliorhinus canicula (Small-spotted catshark) (Squalus canicula): MT-CO1 (O79403), MT-CO2 (O79404), MT-CO3 (O79407)
- Sepia officinalis (Common cuttlefish): COI (Q8WEW3)
- Simulium vittatum (Striped black fly): COII (P98021)
- Sitophilus granarius (Granary weevil) (Curculio granarius): COII (P29879)
- Solanum tuberosum (Potato): COX2 (P80498)
- Sorghum bicolor (Sorghum) (Sorghum vulgare): COX1 (P05502)
- Speothos venaticus (Bush dog): MT-CO2 (O47679)
- Spodoptera frugiperda (Fall armyworm): COIII (Q35826)
- Squalus acanthias (Spiny dogfish): MT-CO1 (Q9ZZ52), MT-CO2 (Q9ZZ51), MT-CO3 (Q9ZZ48)
- Streptomyces avermitilis (strain ATCC 31267 / DSM 46492 / JCM 5070 / NBRC 14893 / NCIMB 12804 / NRRL 8165 / MA-4680): ctaD1 (Q82AK9), ctaD2 (Q828X4), ctaC (Q82AL0), ctaE (Q82AK5), ctaF (Q82AK8)
- Streptomyces coelicolor (strain ATCC BAA-471 / A3(2) / M145): ctaD1 (Q9X813), ctaD2 (Q9K451), ctaC (Q9X814), ctaE (Q9X809), ctaF (Q9X812)
- Strigomonas oncopelti (Parasitic flagellate) (Crithidia oncopelti): COI (P98003)
- Strongylocentrotus purpuratus (Purple sea urchin): COI (P15544), COII (P15545), COIII (P15546)
- Struthio camelus (Common ostrich): MT-CO1 (O21399), MT-CO2 (O21400), MT-CO3 (O21403)
- Stutzerimonas stutzeri (Pseudomonas stutzeri): ccoN1 (D9IA43)
- Sundamys muelleri (Mueller's giant sunda rat): MT-CO2 (Q38RU7)
- Sus scrofa (Pig): MT-CO1 (O79876), MT-CO2 (P50667), MT-CO3 (Q35916)
- Sympetrum striolatum (Common darter dragonfly) (Libellula striolata): COII (P29880)
- Symphalangus syndactylus (Siamang) (Hylobates syndactylus): MT-CO1 (Q34800), MT-CO2 (P25312)
- Syncerus caffer (African buffalo): MT-CO2 (P50675), MT-CO3 (O47690)
- Synechocystis sp. (strain ATCC 27184 / PCC 6803 / Kazusa): ctaD (Q06473), ctaC (Q06474), ctaE (Q06475)
- Tachyglossus aculeatus aculeatus (Southeast Australian short-beaked echidna): MT-CO3 (Q8W9G7)
- Tachyoryctes splendens (East African mole rat): MT-CO2 (Q37691)
- Tamias amoenus (Yellow-pine chipmunk) (Neotamias amoenus): MT-CO2 (Q7IZ21)
- Tamias canipes (Gray-footed chipmunk): MT-CO2 (Q7IZ15)
- Tamias dorsalis (Cliff chipmunk) (Eutamias dorsalis): MT-CO2 (Q7IZ11)
- Tamias merriami (Merriam's chipmunk) (Neotamias merriami): MT-CO2 (Q7IZ08)
- Tamias palmeri (Palmer's chipmunk) (Neotamias palmeri): MT-CO2 (Q7IZ01)
- Tamias quadrimaculatus (Long-eared chipmunk) (Neotamias quadrimaculatus): MT-CO2 (Q9G5S9)
- Tamias rufus (Hopi chipmunk) (Neotamias rufus): MT-CO2 (Q9G1N5)
- Tamias sonomae (Sonoma chipmunk) (Neotamias sonomae): MT-CO2 (Q9G0U1)
- Tamias townsendii (Townsend's chipmunk) (Neotamias townsendii): MT-CO2 (Q9G185)
- Taterillus emini (Emin's gerbil): MT-CO2 (Q38S53)
- Tetrahymena pyriformis: COI (P11947)
- Tetraodon nigroviridis (Spotted green pufferfish) (Chelonodon nigroviridis): mt-co1 (Q4JQI5), mt-co2 (Q4JQI4), mt-co3 (Q4JQI1)
- Theileria annulata: MT-CO1 (Q4UJ69), MT-CO3 (Q37679)
- Theileria parva (East coast fever infection agent): MT-CO1 (Q36097), MT-CO3 (Q36098)
- Thermostichus vulcanus (Synechococcus vulcanus): ctaD (P50676), ctaC (P98054), ctaE (P50677)
- Thermus thermophilus: cbaA (Q56408), cbaB (P98052)
- Thermus thermophilus (strain ATCC 27634 / DSM 579 / HB8): caaA (P98005), cbaA (Q5SJ79), cbaB (Q5SJ80), cbaD (P82543)
- Theropithecus gelada (Gelada baboon): MT-CO2 (P98044)
- Thunnus obesus (Bigeye tuna): P80981, P80980
- Tinamus major (Great tinamou) (Tetrao major): MT-CO1 (O03554), MT-CO2 (O03895)
- Tragelaphus imberbis (Lesser kudu): MT-CO2 (Q37685), MT-CO3 (O47685)
- Tragelaphus oryx (Eland) (Taurotragus oryx): MT-CO3 (O47686)
- Tragelaphus scriptus (Bushbuck): MT-CO3 (O47687)
- Tragelaphus spekii (Sitatunga): MT-CO3 (O47688)
- Tragelaphus strepsiceros (Greater kudu): MT-CO3 (O47689)
- Trichophyton rubrum (Athlete's foot fungus) (Epidermophyton rubrum): COX1 (Q01555), COX2 (Q01556), COXIII (Q36837)
- Triticum aestivum (Wheat): COX1 (P68539), COX2 (P00413), COX3 (P15953)
- Trypanoplasma borreli: COIII (Q37355)
- Trypanosoma brucei brucei: COXI (P04371), COXII (P04372)
- Trypanosoma cruzi: COXII (P98023)
- Tupaia glis (Common tree shrew) (Sorex glis): MT-CO2 (Q37684)
- Urocyon cinereoargenteus (Gray fox): MT-CO2 (O48276)
- Uromys caudimaculatus (Giant white-tailed rat): MT-CO2 (Q38RU4)
- Vanderwaltozyma polyspora (strain ATCC 22028 / DSM 70294 / BCRC 21397 / CBS 2163 / NBRC 10782 / NRRL Y-8283 / UCD 57-17) (Kluyveromyces polysporus): COX1 (A6H4Q6), COX2 (A6H4Q5), COX3 (A6H4Q3)
- Varecia variegata (Black-and-white ruffed lemur) (Lemur macaco variegatus): MT-CO2 (P98047)
- Vicia faba (Broad bean) (Faba vulgaris): COX3 (Q03227)
- Vigna unguiculata (Cowpea): COX2 (P32646)
- Vulpes corsac (Corsac fox): MT-CO2 (Q539C6)
- Vulpes macrotis (Kit fox): MT-CO2 (O47680)
- Vulpes vulpes (Red fox): MT-CO2 (O47681)
- Vulpes zerda (Fennec fox) (Fennecus zerda): MT-CO2 (O47673)
- Wickerhamomyces canadensis (Yeast) (Pichia canadensis): COX1 (P48868), COX2 (P48871), COX3 (P48874)
- Williopsis mrakii (Yeast) (Cyberlindnera mrakii): COX2 (P47918)
- Williopsis saturnus (Yeast) (Cyberlindnera saturnus): COX2 (P06029)
- Xenopus laevis (African clawed frog): mt-co1 (P00398), mt-co2 (P00407), mt-co3 (P00419)
- Yarrowia lipolytica (strain CLIB 122 / E 150) (Yeast) (Candida lipolytica): COX1 (Q9B6E7), COX2 (Q9B6D5), COX3 (Q9B6D8)
- Yponomeuta malinellus (European small ermine moth) (Apple ermine moth): COII (P98048)
- Zancudomyces culisetae (Gut fungus) (Smittium culisetae): cox2 (Q3T4C0)
- Zea mays (Maize): COX1 (P08742), COX2 (P00412), COX3 (P09138)
- Zelotomys hildegardeae (Hildegarde's broad-headed mouse): MT-CO2 (Q38RU1)
- Zootermopsis angusticollis (Pacific dampwood termite) (Termopsis angusticollis): COII (P29881)
- Zygogeomys trichopus (Michoacan pocket gopher): MT-CO1 (Q6EGH7)

This is EC 7.1.1.9, cytochrome-c oxidase.
Other names: complex IV (mitochondrial electron transport); cytochrome a3; cytochrome aa3; cytochrome ba3; cytochrome bb3; cytochrome caa3; cytochrome cbb3; cytochrome oxidase; Warburg's respiratory enzyme
Class: Translocases (EC 7.-.-.-) > Catalysing the translocation of hydrons (EC 7.1.-.-) > Hydron translocation or charge separation linked to oxidoreductase reactions (EC 7.1.1.-)
Comments:
- An oligomeric membrane heme-Cu:O2 reductase-type enzyme that terminates the respiratory chains of aerobic and facultative aerobic organisms.
- The reduction of O2 to water is accompanied by the extrusion of four protons.
- The cytochrome-aa3 enzymes of mitochondria and many bacterial species are the most abundant group, but other variations, such as the bacterial cytochrome-cbb3 enzymes, also exist.
- All of the variants have a conserved catalytic core subunit (subunit I) that contains a low-spin heme (of a- or b-type), a binuclear metal center composed of a high-spin heme iron (of a-, o-, or b-type heme, referred to as a3, o3 or b3 heme), and a Cu atom (CuB).
- Besides subunit I, the enzyme usually has at least two other core subunits: subunit II is the primary electron acceptor; subunit III usually does not contain any cofactors, but in the case of cbb3-type enzymes it is a diheme c-type cytochrome.
- While most bacterial enzymes consist of only 3-4 subunits, the mitochondrial enzyme is much more complex and contains 14 subunits.
- Formerly EC 1.9.3.1.
